Methylglyoxal degradation in Schizosaccharomyces pombe (strain 972 / ATCC 24843) (Fission yeast)

Class: Secondary metabolite metabolism

Sub-pathway: (R)-lactate from methylglyoxal
Step 1 of 2: Lactoylglutathione lyase, gene glo1, UniProt Q09751, EC 4.4.1.5
  methylglyoxal + glutathione => (R)-S-lactoylglutathione [RHEA:19069] PMID:11859360, PMID:15042280
  Cofactors: Zn(2+), Cu(2+), Ni(2+), Mn(2+)
  Function: Catalyzes the conversion of hemimercaptal, formed from methylglyoxal and glutathione, to S-lactoylglutathione.
  Evidence for the pathway: curator inference (PMID:15042280)
Step 2 of 2: Probable hydroxyacylglutathione hydrolase SPCC13B11.03c, gene SPCC13B11.03c, UniProt O94250, EC 3.1.2.6
  an S-(2-hydroxyacyl)glutathione + H2O = a 2-hydroxy carboxylate + glutathione + H(+) [RHEA:21864]
  (R)-S-lactoylglutathione + H2O = (R)-lactate + glutathione + H(+) [RHEA:25245]
  Cofactors: Zn(2+)
  Location: Cytoplasm. Nucleus
  Evidence for the pathway: by similarity
Step 2 of 2: Probable hydroxyacylglutathione hydrolase glo2, gene glo2, UniProt Q9UT36, EC 3.1.2.6
  an S-(2-hydroxyacyl)glutathione + H2O = a 2-hydroxy carboxylate + glutathione + H(+) [RHEA:21864]
  (R)-S-lactoylglutathione + H2O = (R)-lactate + glutathione + H(+) [RHEA:25245]
  Cofactors: Zn(2+)
  Location: Cytoplasm. Nucleus
  Evidence for the pathway: by similarity
